# The Cecropin (Cecropin) Family (TC 1.C.17)

Transporter Classification Database family. Class 1: Channels/Pores; subclass 1.C: Pore-Forming Toxins (Proteins and Peptides). Superfamily: Cecropin Superfamily. 14 transport systems.

1.C.17.1.1  Cecropin A, B and C precursor. Cecropin A and B form pores, but cecropin P1 doesn't. Insertion and activity are dependent on the lipids present. Can be cation- or anion-selective, or non-selective. The negative pole of the dipole is probably inserted into the membrane first (Efimova et al. 2014).
Example: Cecropin A, B and C precursor of Hyalophora cecropia [Insects]
Substrates: water, molecule, polyelectrolyte macromolecule
Protein: P01507 - Cecropin-A - Hyalophora cecropia (Cecropia moth) (Samia cecropia) - 2 TMS - Secreted
Structures: 1D9J, 1D9L, 1D9M, 1D9O, 1D9P, 1F0D, 1F0E, 1F0F, 1F0G, 1F0H
PMIDs: 1711035, 7140755, 7019715, 3207693
Pfam: PF00272

1.C.17.1.2  Hyphancin III E precursor
Example: Hyphancin III E precursor of Hyphantria cunea [Insects]
Substrates: water, molecule, polyelectrolyte macromolecule
Protein: P50720 - Hyphancin-3D - Hyphantria cunea (Fall webworm moth) (Phalaena cunea) - 1 TMS - Secreted
Pfam: PF00272

1.C.17.1.3  Moricin precursor
Example: Moricin precursor of Bombyx mori [Insects]
Substrates: water, molecule, polyelectrolyte macromolecule
Protein: P48821 - Antibacterial peptide enbocin - Bombyx mori (Silk moth) - 1 TMS - Secreted
Pfam: PF00272

1.C.17.1.4  Bactericidin B-5P precursor
Example: Bactericidin B-5P precursor of Manduca sexta [Insects]
Substrates: water, molecule, polyelectrolyte macromolecule
Protein: P14665 - Bactericidin B-5P - Manduca sexta (Tobacco hawkmoth) (Tobacco hornworm) - 2 TMS - Secreted
PMIDs: 3143727
Pfam: PF00272

1.C.17.1.5  Sarcotoxin IA precursor
Example: Sarcotoxin IA precursor of Sarcophaga peregrina [Insects]
Substrates: water, molecule, polyelectrolyte macromolecule
Protein: P08375 - Sarcotoxin-1A - Sarcophaga peregrina (Flesh fly) (Boettcherisca peregrina) - 1 TMS - Secreted
PMIDs: 3827823, 3888997, 8223606
Pfam: PF00272

1.C.17.2.1  Styelin D precursor (81 aas) (Taylor et al., 2000)
Example: Styelin D of Styela clava (O18495) [Tunicate (Seasquirt)]
Substrates: water, molecule, polyelectrolyte macromolecule
Protein: O18495 - Styelin-D - Styela clava (Sea squirt) - 1 TMS - Secreted
PMIDs: 9257708, 10978343

1.C.17.2.2  The Bradykinin-potentiating peptide homologue (BPPH) with antimicrobial activity (80aas)
Example: BPPH of Hadrurus gertschi (P0C8L3) [Scorpion]
Substrates: water, molecule, polyelectrolyte macromolecule
Protein: P0C8L3 - Venom protein HGE029 - Hoffmannihadrurus gertschi (Scorpion) (Hadrurus gertschi) - 1 TMS - Secreted
PMIDs: 17506894

1.C.17.2.3  
Protein: P83312 - Parabutoporin - Parabuthus schlechteri (Scorpion)

1.C.17.2.4  
Substrates: molecule
Protein: XHB13788.1

1.C.17.2.5  
Substrates: molecule
Protein: P86821 - Pape peptide - Tityus serrulatus (Brazilian yellow scorpion)

1.C.17.2.6  
Substrates: molecule
Protein: P0CI93 - Bradykinin-potentiating peptide 25.12 - Lychas mucronatus (Chinese swimming scorpion)

1.C.17.3.1  Clavanin D precursor (80 aas) (Lee et al., 1997; Zhao et al., 1997)
Example: Clavanin D of Styela clava (P80713) [Tunicate (Seasquirt)]
Substrates: water, molecule, polyelectrolyte macromolecule
Protein: P80713 - Clavanin-D - Styela clava (Sea squirt) - Secreted
PMIDs: 9237689, 9001389
Pfam: PF05452

1.C.17.3.2  
Substrates: molecule
Protein: O97395 - Clavaspirin - Styela clava (Sea squirt)

1.C.17.4.1  
Substrates: molecule